MNXR133196: sphingomyelin phosphodiesterase

Reaction: H(+) (MNXM1) + phosphocholine (MNXM229) + 1-O-hexadecyl-sn-glycerol (MNXM734210) = 1-O-hexadecyl-sn-glycero-3-phosphocholine (MNXM60417) + H2O (WATER)
Mass and charge balanced.
Compounds:
- H(+) (MNXM1; mnx:PROTON), H, charge 1, SMILES [H+]
- phosphocholine (MNXM229; chebi:295975), C5H13NO4P, charge -1, SMILES C[N+](C)(C)CCOP(=O)([O-])[O-]
- 1-O-hexadecyl-sn-glycerol (MNXM734210; chebi:34115), C19H40O3, charge 0, SMILES CCCCCCCCCCCCCCCCOC[C@@H](O)CO
- 1-O-hexadecyl-sn-glycero-3-phosphocholine (MNXM60417; chebi:64496), C24H52NO6P, charge 0, SMILES CCCCCCCCCCCCCCCCOC[C@@H](O)COP(=O)([O-])OCC[N+](C)(C)C
- H2O (WATER; mnx:WATER), H2O, charge 0, SMILES [H]O[H]
EC numbers: 3.1.4.12 (sphingomyelin phosphodiesterase)

The same reaction in each source database:
- Rhea 36087: 1-O-hexadecyl-sn-glycero-3-phosphocholine + H2O = 1-O-hexadecyl-sn-glycerol + phosphocholine + H(+)
- SABIO-RK 7109: H2O + 1-O-Hexadecyl-lyso-sn-glycero-3-phosphocholine = Choline phosphate + 1-O-Hexadecyl-sn-glycerol
